Proheparin-binding EGF-like growth factor (gene HBEGF, UniProt Q99075, HMDBP02701, locus 5q23); also called DT-R, Diphtheria toxin receptor, HB-EGF, HBEGF, Heparin-binding EGF-like growth factor

Organism: Homo sapiens
Type: enzyme
Location: Single-pass type I membrane protein; Proheparin-binding EGF-like growth factor:Cell membrane
General function: Involved in epidermal growth factor receptor binding
Specific function: May be involved in macrophage-mediated cellular proliferation. It is mitogenic for fibroblasts and smooth muscle but not endothelial cells. It is able to bind EGF receptors with higher affinity than EGF itself and is a far more potent mitogen for smooth muscle cells than EGF. Also acts as a diphtheria toxin receptor

Associated metabolites
Heparin

References
PMID 14702039, PMID 15489334, PMID 15372022, PMID 1840698, PMID 1556128, PMID 7836353, PMID 9659904